Regulon: NrtR regulon
Species: Microcystis aeruginosa NIES-843
Database: RegPrecise 3
Biological process: NAD biosynthesis
Effector: Adenosine diphosphate ribose
Regulator family: NrtR
Regulator locus tag: MAE_34930
Regulog: NrtR - Cyanobacteria
Regulator type: Transcription factor
Regulation mode: repressor
Size: 4 genes in 2 operons
Method: comparative genomics reconstruction; positions are relative to the first gene's start codon

Regulated operons:
Operon nadA
  Site: ATTTGGTAAAAATAACCATAA at -29 (score 5.8)
  nadA (MAE_32960): Quinolinate synthetase (EC 4.1.99.-)
Operon nadD-nrtR-nadE
  Site: TTTTGGTAAAATCAACTATAA at -94 (score 5.9)
  nadD (MAE_34940): Nicotinate-nucleotide adenylyltransferase (EC 2.7.7.18)
  nrtR (MAE_34930): Nudix-related transcriptional regulator NrtR
  nadE (MAE_34920): NAD synthetase (EC 6.3.1.5)
